4 reactions in ModelSEED biochemistry, ordered through shared intermediates.

1. rxn02457 | ATP:1D-myo-inositol-1,3,4-trisphosphate 6-phosphotransferase | ATP + Inositol 1,3,4-trisphosphate <=> ADP + H+ + Inositol 1,3,4,6-tetrakisphosphate | EC 2.7.1.159; dG'0 -5.7 +/- 0.4 kcal/mol (eQuilibrator)
2. rxn02489 | ATP:1D-myo-inositol-1,3,4,6-tetrakisphosphate 5-phosphotransferase | ATP + Inositol 1,3,4,6-tetrakisphosphate <=> ADP + H+ + Inositol 1,3,4,5,6-pentakisphosphate | EC 2.7.1.140; dG'0 -7.3 +/- 0.4 kcal/mol (eQuilibrator)
3. rxn21256 | myo-inositol (1,3,4,5,6)-pentakisphosphate 1-phosphatase | H2O + Inositol 1,3,4,5,6-pentakisphosphate <=> Phosphate + Inositol 3,4,5,6-tetrakisphosphate | EC 3.1.3.-; dG'0 1.0 +/- 0.4 kcal/mol (eQuilibrator)
4. rxn02490 | ATP:1D-myo-inositol-3,4,5,6-tetrakisphosphate 1-phosphotransferase | ATP + Inositol 3,4,5,6-tetrakisphosphate <=> ADP + H+ + Inositol 1,3,4,5,6-pentakisphosphate | EC 2.7.1.134; dG'0 -7.3 +/- 0.4 kcal/mol (eQuilibrator)

These steps belong to the MetaCyc pathway D-myo-inositol (3,4,5,6)-tetrakisphosphate biosynthesis.
Classes: Cyclitol Biosynthesis; Sugar Alcohol Biosynthesis; Sugar Derivative Biosynthesis; Phospholipid Biosynthesis; Fatty Acid and Lipid Biosynthesis; Secondary Metabolite Biosynthesis
Contained in: superpathway of inositol phosphate compounds